Melitten
Homo, Comparative Toxicogenomics Database, MeSH D008555

Interactions in context:
- Melitten inhibits the reaction [TNF protein results in increased phosphorylation of CHUK protein] (PMID 17067557)
